iEcDH1_1363: Lipopolysaccharide Biosynthesis / Recycling
Organism: Escherichia coli DH1
73 reactions and 58 genes.
The model file names no subsystems; reactions are grouped by the subsystem or pathway that their identifiers have in BiGG, VMH, KEGG or MetaCyc, so a group may be only a fragment of its pathway.

1. Enterobacterial common antigen transferase (flippase, cytoplasm to periplasm) (ECAtpp)
   Undecaprenyl-diphospho N-acetylglucosamine-N-acetylmannosaminuronate-N-acetamido-4,6-dideoxy-D-galactose [cytosol] => Undecaprenyl-diphospho N-acetylglucosamine-N-acetylmannosaminuronate-N-acetamido-4,6-dideoxy-D-galactose [periplasm]
   Genes: EcDH1_4184

2. Enterobacterial common antigen polymerase (periplasm) (ECAP1pp)
   2 Undecaprenyl-diphospho N-acetylglucosamine-N-acetylmannosaminuronate-N-acetamido-4,6-dideoxy-D-galactose => (enterobacterial common antigen)x2 undecaprenyl-diphosphate + H+ + Undecaprenyl diphosphate  (periplasm)
   Genes: EcDH1_4182 and EcDH1_4191

3. Enterobacterial common antigen polymerase (periplasm) (ECAP2pp)
   (enterobacterial common antigen)x2 undecaprenyl-diphosphate + Undecaprenyl-diphospho N-acetylglucosamine-N-acetylmannosaminuronate-N-acetamido-4,6-dideoxy-D-galactose => (enterobacterial common antigen)x3 undecaprenyl-diphosphate + H+ + Undecaprenyl diphosphate  (periplasm)
   Genes: EcDH1_4182 and EcDH1_4191

4. Enterobacterial common antigen polymerase (periplasm) (ECAP3pp)
   (enterobacterial common antigen)x3 undecaprenyl-diphosphate + Undecaprenyl-diphospho N-acetylglucosamine-N-acetylmannosaminuronate-N-acetamido-4,6-dideoxy-D-galactose => (enterobacterial common antigen)x4 undecaprenyl-diphosphate + H+ + Undecaprenyl diphosphate  (periplasm)
   Genes: EcDH1_4182 and EcDH1_4191

5. Enterobacterial common antigen (x4) O-antigen ligase (periplasm) (ECA4OALpp)
   Core oligosaccharide lipid A + (enterobacterial common antigen)x4 undecaprenyl-diphosphate => (enterobacterial common antigen)x4 core oligosaccharide lipid A + H+ + Undecaprenyl diphosphate  (periplasm)
   Genes: EcDH1_0083

6. Enterobacterial common antigen (x4) core oligosaccharide lipid A transport via ABC system (periplasm to extracellular) (ECA4COLIPAabctex)
   ATP [cytosol] + (enterobacterial common antigen)x4 core oligosaccharide lipid A [periplasm] + H2O [cytosol] => ADP [cytosol] + (enterobacterial common antigen)x4 core oligosaccharide lipid A [extracellular space] + H+ [cytosol] + Phosphate [cytosol]
   Genes: EcDH1_0507 and EcDH1_0506 and EcDH1_0508 and EcDH1_3736 and EcDH1_3735

7. Lipid A core kinase (periplasm) (COLIPAKpp)
   Core oligosaccharide lipid A + Undecaprenyl diphosphate => Core oligosaccharide lipid A diphosphate + Undecaprenyl phosphate  (periplasm)
   Genes: EcDH1_1483

8. Core oligosaccharide lipid A diphosphate transport via ABC system (periplasm to extracellular) (COLIPAPabctex)
   ATP [cytosol] + Core oligosaccharide lipid A diphosphate [periplasm] + H2O [cytosol] => ADP [cytosol] + Core oligosaccharide lipid A diphosphate [extracellular space] + H+ [cytosol] + Phosphate [cytosol]
   Genes: EcDH1_0507 and EcDH1_0506 and EcDH1_0508 and EcDH1_3736 and EcDH1_3735

9. Undecaprenyl phosphate transport (cytoplasm to periplasm) (UDCPPtppi)
   Undecaprenyl phosphate [periplasm] => Undecaprenyl phosphate [cytosol]

10. Undecaprenyl phosphate-L-Ara4FN transferase (UPLA4FNT)
   Undecaprenyl phosphate + Uridine 5''-diphospho-{beta}-4-deoxy-4-formamido-L-arabinose => Undecaprenyl phosphate-4-amino-4-formyl-L-arabinose + UDP  (cytosol)
   Genes: EcDH1_1404

11. Undecaprenyl phosphate-L-Ara4FN formylase (UPLA4FNF)
   H2O + Undecaprenyl phosphate-4-amino-4-formyl-L-arabinose => Formate + Undecaprenyl phosphate-4-amino-4-deoxy-L-arabinose  (cytosol)
   Genes: EcDH1_1402

12. Transport (cytoplasm to periplasm) (ULA4Ntppi)
   Undecaprenyl phosphate-4-amino-4-deoxy-L-arabinose [cytosol] => Undecaprenyl phosphate-4-amino-4-deoxy-L-arabinose [periplasm]
   Genes: EcDH1_1400 and EcDH1_1399

13. 4-amino-4-deoxy-L-arabinotransferase (LPS lipid A modification, periplasmic face of membrane)) (LA4NTpp)
   Core oligosaccharide lipid A + Undecaprenyl phosphate-4-amino-4-deoxy-L-arabinose => 4-Amino-4-deoxy-L-arabinose modified core oligosaccharide lipid A + Undecaprenyl phosphate  (periplasm)
   Genes: EcDH1_1401

14. Arabinose modified core oligosaccharide lipid A transport via ABC system (periplasm to extracellular) (ACOLIPAabctex)
   4-Amino-4-deoxy-L-arabinose modified core oligosaccharide lipid A [periplasm] + ATP [cytosol] + H2O [cytosol] => 4-Amino-4-deoxy-L-arabinose modified core oligosaccharide lipid A [extracellular space] + ADP [cytosol] + H+ [cytosol] + Phosphate [cytosol]
   Genes: EcDH1_0507 and EcDH1_0506 and EcDH1_0508 and EcDH1_3736 and EcDH1_3735

15. KDO(2)-lipid IV A transport via ABC system (periplasm to extracellular) (K2L4Aabctex)
   ATP [cytosol] + H2O [cytosol] + KDO(2)-lipid IV(A) [periplasm] => ADP [cytosol] + H+ [cytosol] + KDO(2)-lipid IV(A) [extracellular space] + Phosphate [cytosol]
   Genes: EcDH1_0507 and EcDH1_0506 and EcDH1_0508 and EcDH1_3736 and EcDH1_3735

16. 3-deoxy -D-manno-octulosonic -acid 8-phosphate synthase (KDOPS), EC 2.5.1.55
   D-Arabinose 5-phosphate + H2O + Phosphoenolpyruvate => 3-Deoxy-D-manno-octulosonate 8-phosphate + Phosphate  (cytosol)
   Genes: EcDH1_2432

17. 3-deoxy-manno-octulosonate-8-phosphatase (KDOPP), EC 3.1.3.45
   H2O + 3-Deoxy-D-manno-octulosonate 8-phosphate => 3-Deoxy-D-manno-2-octulosonate + Phosphate  (cytosol)
   Genes: EcDH1_0509

18. 3-deoxy-manno-octulosonate cytidylyltransferase (KDOCT2), EC 2.7.7.38
   CTP + 3-Deoxy-D-manno-2-octulosonate => CMP-3-deoxy-D-manno-octulosonate + Diphosphate  (cytosol)
   Genes: EcDH1_2725

19. 3-deoxy-D-manno-octulosonic acid transferase (MOAT), EC 2.4.99.12
   CMP-3-deoxy-D-manno-octulosonate + 2,3,2'3'-Tetrakis(beta-hydroxymyristoyl)-D-glucosaminyl-1,6-beta-D-glucosamine 1,4'-bisphosphate => CMP + H+ + KDO-lipid IV(A)  (cytosol)
   Genes: EcDH1_0072

20. 3-deoxy-D-manno-octulosonic acid transferase (MOAT2), EC 2.4.99.13
   CMP-3-deoxy-D-manno-octulosonate + KDO-lipid IV(A) => CMP + H+ + KDO(2)-lipid IV(A)  (cytosol)
   Genes: EcDH1_0072

21. Endotoxin Synthesis (lauroyl transferase) (EDTXS1), EC 2.3.1.241
   Dodecanoyl-ACP (n-C12:0ACP) + KDO(2)-lipid IV(A) => Acyl carrier protein + KDO(2)-lipid IV(A) with laurate  (cytosol)
   Genes: EcDH1_2592

22. UDP-N-acetylglucosamine acyltransferase (UAGAAT), EC 2.3.1.129
   (R)-3-Hydroxytetradecanoyl-[acyl-carrier protein] + UDP-N-acetyl-D-glucosamine <=> Acyl carrier protein + UDP-3-O-(3-hydroxytetradecanoyl)-N-acetylglucosamine  (cytosol)
   Genes: EcDH1_2553 and EcDH1_3422

23. UDP-3-O-acetylglucosamine deacetylase (UHGADA), EC 3.5.1.108
   H2O + UDP-3-O-(3-hydroxytetradecanoyl)-N-acetylglucosamine => Acetate + UDP-3-O-(3-hydroxytetradecanoyl)-D-glucosamine  (cytosol)
   Genes: EcDH1_3504

24. UDP-3-O-(3-hydroxymyristoyl)glucosamine acyltransferase (U23GAAT), EC 2.3.1.191
   (R)-3-Hydroxytetradecanoyl-[acyl-carrier protein] + UDP-3-O-(3-hydroxytetradecanoyl)-D-glucosamine => Acyl carrier protein + H+ + UDP-2,3-bis(3-hydroxytetradecanoyl)glucosamine  (cytosol)
   Genes: EcDH1_3424

25. Lipid A disaccaride synthase (LPADSS), EC 2.4.1.182
   2,3-Bis(3-hydroxytetradecanoyl)-beta-D-glucosaminyl 1-phosphate + UDP-2,3-bis(3-hydroxytetradecanoyl)glucosamine => H+ + Lipid A Disaccharide + UDP  (cytosol)
   Genes: EcDH1_3421

26. Tetraacyldisaccharide 4'kinase (TDSK), EC 2.7.1.130
   ATP + Lipid A Disaccharide => ADP + H+ + 2,3,2'3'-Tetrakis(beta-hydroxymyristoyl)-D-glucosaminyl-1,6-beta-D-glucosamine 1,4'-bisphosphate  (cytosol)
   Genes: EcDH1_2728

27. UDP-sugar hydrolase (USHD), EC 3.6.1.54
   H2O + UDP-2,3-bis(3-hydroxytetradecanoyl)glucosamine => 2 H+ + 2,3-Bis(3-hydroxytetradecanoyl)-beta-D-glucosaminyl 1-phosphate + UMP  (cytosol)
   Genes: EcDH1_3089

28. Endotoxin Synthesis (myristoyl transferase) (EDTXS2), EC 2.3.1.243
   KDO(2)-lipid IV(A) with laurate + Myristoyl-ACP (n-C14:0ACP) => Acyl carrier protein + KDO(2)-lipid (A)  (cytosol)
   Genes: EcDH1_1785

29. Heptosyltransferase I (LPS core synthesis) (HEPT1), EC 2.4
   ADP-L-glycero-D-manno-heptose + KDO(2)-lipid (A) => ADP + H+ + Heptosyl-kdo2-lipidA  (cytosol)
   Genes: EcDH1_0084

30. Heptosyltransferase II (LPS core synthesis) (HEPT2), EC 2
   ADP-L-glycero-D-manno-heptose + Heptosyl-kdo2-lipidA => ADP + H+ + Heptosyl-heptosyl-kdo2-lipidA  (cytosol)
   Genes: EcDH1_0085

31. LPS heptose kinase I (LPS core synthesis) (HEPK1)
   ATP + Heptosyl-heptosyl-kdo2-lipidA => ADP + H+ + Phospho-heptosyl-heptosyl-kdo2-lipidA  (cytosol)
   Genes: EcDH1_0075

32. Heptosyltransferase III (LPS core synthesis) (HEPT3)
   ADP-L-glycero-D-manno-heptose + Phospho-heptosyl-heptosyl-kdo2-lipidA => ADP + H+ + Heptosyl-phospho-heptosyl-heptosyl-kdo2-lipidA  (cytosol)
   Genes: EcDH1_0073

33. LPS heptose kinase II (LPS core synthesis) (HEPK2)
   ATP + Heptosyl-phospho-heptosyl-heptosyl-kdo2-lipidA => ADP + H+ + Phospho-heptosyl-phospho-heptosyl-heptosyl-kdo2-lipidA  (cytosol)
   Genes: EcDH1_0080

34. 3-deoxy-D-manno-octulosonic acid transferase III (LPS core biosynthesis) (MOAT3C)
   CMP-3-deoxy-D-manno-octulosonate + Phospho-heptosyl-phospho-heptosyl-heptosyl-kdo2-lipidA => CMP + H+ + Kdo-phospho-heptosyl-phospho-heptosyl-heptosyl-kdo2-lipidA  (cytosol)
   Genes: EcDH1_0081

35. Rhamnosyltransferase I (LPS core biosynthesis) (RHAT1)
   DTDP-L-rhamnose + Kdo-phospho-heptosyl-phospho-heptosyl-heptosyl-kdo2-lipidA => DTDP + H+ + Inner core oligosaccharide lipid A (E coli)  (cytosol)
   Genes: EcDH1_0076

36. Glucosyltransferase I (LPS core synthesis) (GLCTR1)
   Inner core oligosaccharide lipid A (E coli) + UDPglucose => Glucosyl-inner core oligosaccharide lipid A + H+ + UDP  (cytosol)
   Genes: EcDH1_0074

37. Galactosyltransferase I (LPS core synthesis) (GALT1)
   Glucosyl-inner core oligosaccharide lipid A + UDPglucose => Galactosyl-glucosyl-inner core oligosaccharide lipid A + H+ + UDP  (cytosol)
   Genes: EcDH1_0077

38. Glucosyltransferase II (LPS core synthesis) (GLCTR2)
   Galactosyl-glucosyl-inner core oligosaccharide lipid A + UDPglucose => Glucosyl-galactosyl-glucosyl-inner core oligosaccharide lipid A + H+ + UDP  (cytosol)
   Genes: EcDH1_0078

39. Glucosyltransferase III (LPS core synthesis) (GLCTR3)
   Glucosyl-galactosyl-glucosyl-inner core oligosaccharide lipid A + UDPglucose => Glucosyl-glucosyl-galactosyl-glucosyl-inner core oligosaccharide lipid A + H+ + UDP  (cytosol)
   Genes: EcDH1_0079

40. Heptosyltransferase IV (LPS core synthesis) (HEPT4), EC 2.4.1.56
   ADP-L-glycero-D-manno-heptose + Glucosyl-glucosyl-galactosyl-glucosyl-inner core oligosaccharide lipid A => ADP + Core oligosaccharide lipid A + H+  (cytosol)
   Genes: EcDH1_0082

41. Core oligosaccharide lipid A transport via ABC system (periplasm) (COLIPAabcpp)
   ATP [cytosol] + Core oligosaccharide lipid A [cytosol] + H2O [cytosol] => ADP [cytosol] + Core oligosaccharide lipid A [periplasm] + H+ [cytosol] + Phosphate [cytosol]
   Genes: EcDH1_2729

42. Core oligosaccharide lipid A transport via ABC system (periplasm to extracellular) (COLIPAabctex)
   ATP [cytosol] + Core oligosaccharide lipid A [periplasm] + H2O [cytosol] => ADP [cytosol] + Core oligosaccharide lipid A [extracellular space] + H+ [cytosol] + Phosphate [cytosol]
   Genes: EcDH1_0507 and EcDH1_0506 and EcDH1_0508 and EcDH1_3736 and EcDH1_3735

43. Core oligosaccharide lipid A:hexadecanoate transferase (n-C16:0) (extracellular membrane) (LIPAHT2ex)
   Core oligosaccharide lipid A + H+ + Hexadecanoate (n-C16:0) => H2O + Hepta-acylated core oligosaccharide lipid A (E. coli)  (extracellular space)
   Genes: EcDH1_3003

44. O16 anitgen (x4) ligase (periplasm) (O16A4Lpp)
   Core oligosaccharide lipid A + (O16 antigen)x4 undecaprenyl diphosphate => H+ + (O16 antigen)x4 core oligosaccharide lipid A + Undecaprenyl diphosphate  (periplasm)
   Genes: EcDH1_0083

45. O16 antigen (x4) core oligosaccharide lipid A transport via ABC system (periplasm to extracellular) (O16A4COLIPAabctex)
   ATP [cytosol] + H2O [cytosol] + (O16 antigen)x4 core oligosaccharide lipid A [periplasm] => ADP [cytosol] + H+ [cytosol] + (O16 antigen)x4 core oligosaccharide lipid A [extracellular space] + Phosphate [cytosol]
   Genes: EcDH1_0507 and EcDH1_0506 and EcDH1_0508 and EcDH1_3736 and EcDH1_3735

46. Lipid A transport via ABC system (periplasm) (LIPAabcpp)
   ATP [cytosol] + H2O [cytosol] + KDO(2)-lipid (A) [cytosol] => ADP [cytosol] + H+ [cytosol] + KDO(2)-lipid (A) [periplasm] + Phosphate [cytosol]
   Genes: EcDH1_2729

47. Lipid A transport via ABC system (periplasm to extracellular) (LIPAabctex)
   ATP [cytosol] + H2O [cytosol] + KDO(2)-lipid (A) [periplasm] => ADP [cytosol] + H+ [cytosol] + KDO(2)-lipid (A) [extracellular space] + Phosphate [cytosol]
   Genes: EcDH1_0507 and EcDH1_0506 and EcDH1_0508 and EcDH1_3736 and EcDH1_3735

48. Lipid A:hexadecanoate transferase (n-C16:0) (extracellular membrane) (LIPAHTex)
   H+ + Hexadecanoate (n-C16:0) + KDO(2)-lipid (A) => H2O + Hepta-acylated KDO(2)-lipid (A)  (extracellular space)
   Genes: EcDH1_3003

49. Phosphoethanolamine transferase (c-C16:1) (PETNT161pp)
   KDO(2)-lipid (A) + Phosphatidylethanolamine (dihexadec-9enoyl, n-C16:1) => 1,2-Diacyl-sn-glycerol (dihexadec-9-enoyl, n-C16:1) + Phosphoethanolamine KDO(2)-lipid (A)  (periplasm)
   Genes: EcDH1_0166

50. Phosphoethanolamine lipid A transport via ABC system (periplasm to extracellular) (ENLIPAabctex)
   ATP [cytosol] + Phosphoethanolamine KDO(2)-lipid (A) [periplasm] + H2O [cytosol] => ADP [cytosol] + Phosphoethanolamine KDO(2)-lipid (A) [extracellular space] + H+ [cytosol] + Phosphate [cytosol]
   Genes: EcDH1_0507 and EcDH1_0506 and EcDH1_0508 and EcDH1_3736 and EcDH1_3735

51. Phosphoethanolamine transferase (c-C16:1) (PETNT181pp)
   KDO(2)-lipid (A) + Phosphatidylethanolamine (dioctadec-11-enoyl, n-C18:1) => 1,2-Diacyl-sn-glycerol (dioctadec-11-enoyl, n-C18:1) + Phosphoethanolamine KDO(2)-lipid (A)  (periplasm)
   Genes: EcDH1_0166

52. Endotoxin Synthesis (palmitoleoyl ACP) (EDTXS3)
   Cis-hexadec-9-enoyl-[acyl-carrier protein] (n-C16:1) + KDO(2)-lipid IV(A) => Acyl carrier protein + KDO(2)-lipid IV(A) with palmitoleoyl  (cytosol)
   Genes: EcDH1_1279

53. Endotoxin Synthesis (myristoyl transferase) (EDTXS4)
   KDO(2)-lipid IV(A) with palmitoleoyl + Myristoyl-ACP (n-C14:0ACP) => Acyl carrier protein + Cold adapted KDO(2)-lipid (A)  (cytosol)
   Genes: EcDH1_1785

54. Lipid (cold) A transport via ABC system (periplasm) (LIPACabcpp)
   ATP [cytosol] + H2O [cytosol] + Cold adapted KDO(2)-lipid (A) [cytosol] => ADP [cytosol] + H+ [cytosol] + Cold adapted KDO(2)-lipid (A) [periplasm] + Phosphate [cytosol]
   Genes: EcDH1_2729

55. Cold lipid A transport via ABC system (periplasm to extracellular) (CLIPAabctex)
   ATP [cytosol] + H2O [cytosol] + Cold adapted KDO(2)-lipid (A) [periplasm] => ADP [cytosol] + H+ [cytosol] + Cold adapted KDO(2)-lipid (A) [extracellular space] + Phosphate [cytosol]
   Genes: EcDH1_0507 and EcDH1_0506 and EcDH1_0508 and EcDH1_3736 and EcDH1_3735

56. Rhamanosyl-N-acetylglucosamyl-undecaprenyl diphosphate O-acetyltransferase (LPS O16 antigen biosynthesis) (O16AT)
   Acetyl-CoA + Rhamanosyl-N-acetylglucosamyl-undecaprenyl diphosphate => O-acetyl-rhamanosyl-N-acetylglucosamyl-undecaprenyl diphosphate + CoA  (cytosol)
   Genes: wbbJ

57. Glucosyltransferase I (LPS O16 antigen biosynthesis) (O16GLCT1)
   O-acetyl-rhamanosyl-N-acetylglucosamyl-undecaprenyl diphosphate + UDPglucose => Glucosyl-O-acetyl-rhamanosyl-N-acetylglucosamyl-undecaprenyl diphosphate + H+ + UDP  (cytosol)
   Genes: EcDH1_1625

58. Galactofuranosyltransferase (LPS O16 antigen biosynthesis) (O16GALFT)
   Glucosyl-O-acetyl-rhamanosyl-N-acetylglucosamyl-undecaprenyl diphosphate + UDP-D-galacto-1,4-furanose => Galactofuranosyl-glucosyl-O-acetyl-rhamanosyl-N-acetylglucosamyl-undecaprenyl diphosphate + H+ + UDP  (cytosol)
   Genes: EcDH1_1623

59. Glucosyltransferase II (LPS O16 antigen biosynthesis) (O16GLCT2)
   Galactofuranosyl-glucosyl-O-acetyl-rhamanosyl-N-acetylglucosamyl-undecaprenyl diphosphate + UDPglucose => H+ + O16 antigen undecaprenyl diphosphate + UDP  (cytosol)

60. O16 antigen (flippase, cytoplasm to periplasm) (O16AUNDtpp)
   O16 antigen undecaprenyl diphosphate [cytosol] => O16 antigen undecaprenyl diphosphate [periplasm]
   Genes: EcDH1_1620

61. O16 antigen polymerase (periplasm) (O16AP1pp)
   2 O16 antigen undecaprenyl diphosphate => H+ + (O16 antigen)x2 undecaprenyl diphosphate + Undecaprenyl diphosphate  (periplasm)
   Genes: EcDH1_1622 and EcDH1_1630

62. O16 antigen polymerase (periplasm) (O16AP2pp)
   (O16 antigen)x2 undecaprenyl diphosphate + O16 antigen undecaprenyl diphosphate => H+ + (O16 antigen)x3 undecaprenyl diphosphate + Undecaprenyl diphosphate  (periplasm)
   Genes: EcDH1_1622 and EcDH1_1630

63. O16 antigen polymerase (periplasm) (O16AP3pp)
   (O16 antigen)x3 undecaprenyl diphosphate + O16 antigen undecaprenyl diphosphate => H+ + (O16 antigen)x4 undecaprenyl diphosphate + Undecaprenyl diphosphate  (periplasm)
   Genes: EcDH1_1622 and EcDH1_1630

64. Sedoheptulose 7-phosphate isomerase (S7PI), EC 5.3.1.28
   Sedoheptulose 7-phosphate => D-Glycero-D-manno-heptose 7-phosphate  (cytosol)
   Genes: EcDH1_3385

65. D-glycero-D-manno-heptose 7-phosphate kinase (GMHEPK)
   ATP + D-Glycero-D-manno-heptose 7-phosphate => ADP + D-Glycero-D-manno-heptose 1,7-bisphosphate + H+  (cytosol)
   Genes: EcDH1_0648

66. D-glycero-D-manno-heptose 1,7-bisphosphate phosphatase (GMHEPPA)
   D-Glycero-D-manno-heptose 1,7-bisphosphate + H2O => D-Glycero-D-manno-heptose 1-phosphate + Phosphate  (cytosol)
   Genes: EcDH1_3402

67. D-glycero-D-manno-hepose 1-phosphate adenyltransferase (GMHEPAT), EC 2.7.7.70
   ATP + D-Glycero-D-manno-heptose 1-phosphate + H+ => ADP-D-glycero-D-manno-heptose + Diphosphate  (cytosol)
   Genes: EcDH1_0648

68. ADP-D-glycero-D-manno-heptose epimerase (AGMHE), EC 5.1.3.20
   ADP-D-glycero-D-manno-heptose => ADP-L-glycero-D-manno-heptose  (cytosol)
   Genes: EcDH1_0086

69. UDP-glucuronate C-4'' decarboxylase (UDPGDC), EC 1.1.1.305
   NAD+ + UDP-D-glucuronate => CO2 + NADH + UDP-4-keto-pyranose  (cytosol)
   Genes: EcDH1_1403

70. UDP-4''-ketopentose:UDP-4-amino-4-deoxy-L-arabinose aminotransferase (UDPKAAT), EC 2.6.1.87
   L-Glutamate + UDP-4-keto-pyranose <=> 2-Oxoglutarate + Uridine 5''-diphospho-{beta}-4-deoxy-4-amino-L-arabinose  (cytosol)
   Genes: EcDH1_1405

71. UDP-L-Ara4N formyltransferase (ULA4NFT), EC 2.1.2.13
   10-Formyltetrahydrofolate + Uridine 5''-diphospho-{beta}-4-deoxy-4-amino-L-arabinose => H+ + 5,6,7,8-Tetrahydrofolate + Uridine 5''-diphospho-{beta}-4-deoxy-4-formamido-L-arabinose  (cytosol)
   Genes: EcDH1_1403

72. Phosphoethanolamine lipid IVa transport via vector periplasm to extracellular (ENLIPIDAt1ex)
   Periplasmic lipid A binding protein + 1' Phosphoethanolamin lipidIVa => 1' Phosphoethanolamin lipidIVa  (periplasm)
   Genes: (EcDH1_0506 and EcDH1_3736 and EcDH1_3735) or (EcDH1_0506 and EcDH1_3736 and EcDH1_3735 and EcDH1_0508)

73. Phosphoethanolamine lipid IVa transport via vector periplasm to extracellular (ENLIPIDAt2ex)
   1' Phosphoethanolamin lipidIVa [periplasm] => Periplasmic lipid A binding protein [periplasm] + 1' Phosphoethanolamin lipidIVa [extracellular space]
   Genes: EcDH1_3545 and EcDH1_2985